MNXR155224: reaction in the MetaNetX namespace

Reaction: CDP-1,2-dihexadecanoylglycerol (MNXM1092681) + H2O (WATER) = 1,2-dihexadecanoyl-sn-glycerol 3-phosphate (MNXM1092872) + CMP (MNXM1103302)
Not balanced or not checked.
Compounds:
- CDP-1,2-dihexadecanoylglycerol (MNXM1092681; biggM:cdpdhexdecglc)
- H2O (WATER; mnx:WATER), H2O, charge 0, SMILES [H]O[H]
- 1,2-dihexadecanoyl-sn-glycerol 3-phosphate (MNXM1092872; biggM:dhex12decg3p)
- CMP (MNXM1103302; chebi:60377), C9H12N3O8P, charge -2, SMILES NC1=NC(=O)N([C@@H]2O[C@H](COP(=O)([O-])[O-])[C@@H](O)[C@H]2O)C=C1

The same reaction in each source database:
- BiGG CHLD: CMP C9H12N3O8P + 1,2-dihexadecanoyl-sn-glycerol 3-phosphate = H2O H2O + CDP-1,2-dihexadecanoylglycerol
